PH domain leucine-rich repeat-containing protein phosphatase 2 (gene PHLPP2, UniProt Q6ZVD8, HMDBP08849, locus 16q22.2); also called PH domain leucine-rich repeat-containing protein phosphatase-like, PHLPP-like

Organism: Homo sapiens
EC: 3.1.3.16
Location: Nucleus; Cytoplasm; Peripheral membrane protein; Membrane
General function: Involved in protein binding
Specific function: Protein phosphatase that mediates dephosphorylation of 'Ser-473' of AKT1, 'Ser-660' of PRKCB isoform beta-II and 'Ser-657' of PRKCA. AKT1 regulates the balance between cell survival and apoptosis through a cascade that primarily alters the function of transcription factors that regulate pro- and antiapoptotic genes. Dephosphorylation of 'Ser-473' of AKT1 triggers apoptosis and decreases cell proliferation. Also controls the phosphorylation of AKT3. Dephosphorylation of PRKCA and PRKCB leads to their destabilization and degradation. Inhibits cancer cell proliferation and may act as a tumor suppressor.
Domains: LRR_1 (PF00560), PP2C (PF00481)

Reactions
A phosphoprotein + Water = a protein + Phosphate (experimental data)

Pathways
PI3K-Akt signaling pathway (map04151)

Associated metabolites
Manganese; Calcium; Phosphate; Water

Gene Ontology
Biological process: metabolic process
Cellular component: membrane; nucleus; cytoplasm
Function: binding; catalytic activity; protein binding
Molecular function: metal ion binding; phosphoprotein phosphatase activity

References
PMID 14702039, PMID 15489334, PMID 17974005, PMID 15616553, PMID 10231032, PMID 18162466, PMID 17386267, PMID 19079341